Pectin degradation in Salmonella dublin (strain CT_02021853)

Class: Glycan metabolism

Sub-pathway: 2-dehydro-3-deoxy-D-gluconate from pectin
Step 4 of 5: 4-deoxy-L-threo-5-hexosulose-uronate ketol-isomerase, gene kduI (SeD_A3350), UniProt B5FUC8, EC 5.3.1.17
  5-dehydro-4-deoxy-D-glucuronate = 3-deoxy-D-glycero-2,5-hexodiulosonate [RHEA:23896]
  Cofactors: Zn(2+)
  Function: Catalyzes the isomerization of 5-dehydro-4-deoxy-D-glucuronate to 3-deoxy-D-glycero-2,5-hexodiulosonate.
  Evidence for the pathway: by sequence model
